Or14c44 (MGI:MGI:3030135)
Organism: Mus musculus
Type: Gene Ontology causal activity model

Annotated activities:
- Or14c44 acts causally upstream of or within G protein-coupled receptor signaling pathway [sequence alignment: PMID 14611657]
- Or14c44 acts causally upstream of or within sensory perception of smell [sequence alignment: PMID 14611657]
- Or14c44 has olfactory receptor activity [sequence alignment: PMID 14611657]
Other statements:
- Or14c44 (located in membrane) [sequence alignment: PMID 14611657]